Reaction: S-adenosyl-L-homocysteine (MNXM1102167) + [protein]-D-aspartate methyl ester (MNXM1563259) = S-adenosyl-L-methionine (MNXM1363767) + [protein]-D-aspartate (MNXM1563258)
Not balanced or not checked.
Compounds:
- S-adenosyl-L-homocysteine (MNXM1102167; chebi:57856), C14H20N6O5S, charge 0, SMILES NC1=NC=NC2=C1N=CN2[C@@H]1O[C@H](CSCC[C@H]([NH3+])C(=O)[O-])[C@@H](O)[C@H]1O
- [protein]-D-aspartate methyl ester (MNXM1563259; rheaG:17419)
- S-adenosyl-L-methionine (MNXM1363767; chebi:59789), C15H23N6O5S, charge 1, SMILES C[S+](CC[C@H]([NH3+])C(=O)[O-])C[C@H]1O[C@@H](N2C=NC3=C2N=CN=C3N)[C@H](O)[C@@H]1O
- [protein]-D-aspartate (MNXM1563258; rheaG:17418)

The same reaction in each source database:
- Rhea: [protein]-D-aspartate + S-adenosyl-L-methionine = [protein]-D-aspartate methyl ester + S-adenosyl-L-homocysteine

Names: protein-L-isoaspartate(D-aspartate) O-methyltransferase
EC numbers: 2.1.1.77 (protein-L-isoaspartate(D-aspartate) O-methyltransferase)
Source identifiers: Rhea 68048
MetaNetX MNXR201035
